Pathway figure: G2/M DNA damage check point signaling pathway was regulated by vancomycin in HK-2 cells
Paper: A SILAC-Based Approach Elicits the Proteomic Responses to Vancomycin-Associated Nephrotoxicity in Human Proximal Tubule Epithelial HK-2 Cells. Zhi-Ling Li, et al. Molecules. 2016 Feb;21(2):148. PMC6273696, F27
Candidate Homo sapiens genes, from OCR of the figure and alias matching: MDM4, HIPK2, ATM, ATR, MDM2, TRIP12, CHEK1, PPM1D, AURKA, BORA, MYT1, RPRM, WEE1

Caption: G2/M DNA damage check point signaling pathway was regulated by vancomycin in HK-2 cells. HK-2 cells were treated with 50 μg/mL vancomycin for 24 h and the protein samples were subject to quantitative proteomic analysis. Green indicates a down-regulation. The intensity of greencolor indicates the degree of down-regulation. Solid arrow indicates direct interaction.
